myrtucommulone A
Mus musculus, Comparative Toxicogenomics Database, MeSH C455139

Myrtucommulone A results in decreased expression of mRNA:
- Abl1, Aifm1, Akt1, Anxa5, Api5, Bak1, Bcl10, Bcl2, Bcl2l1, Bid, Birc5, Bnip2, Bok, Card10, Casp2, Casp3, Casp6, Casp7, Casp9, Cideb, Fadd, Igf1r, Mcl1, Nfkb1, Ripk1, Tnfrsf10b, Tnfrsf11b, Tnfsf10, Xiap (PMID 26032814)

Myrtucommulone A results in increased expression of mRNA:
- Bcl2l10, Birc2, Casp4, Cd40, Fas, Fasl, Gadd45a, Lhx4, Naip2, Polb, Tnf, Tnfsf12, Trp53 (PMID 26032814)

Myrtucommulone A affects the expression of mRNA:
- Bnip3 (PMID 26032814)

Effects on cell and tissue processes:
- myrtucommulone A results in increased apoptotic process, in Breast, Cell Line, Tumor (PMID 26032814)
- myrtucommulone A results in increased cell death, in Breast, Cell Line, Tumor (PMID 26032814)
- myrtucommulone A results in increased cell death, in Embryonic Structures, Fibroblasts, Cell Line (PMID 26032814)
- myrtucommulone A results in decreased cell migration, in Breast, Cell Line, Tumor (PMID 26032814)
- myrtucommulone A results in decreased cell population proliferation, in Breast, Cell Line, Tumor (PMID 26032814)
